MNXR156429: Transport of 5Beta-Cholestane-3Alpha, 7Alpha, 12Alpha, 24S, 25-Pentol, ABC Transport

Reaction: Cholestane-3,7,12,24,25-pentol (MNXM1105771) [side 1] = Cholestane-3,7,12,24,25-pentol (MNXM1105771) [side 2]
Mass and charge balanced. Transport between compartments.
Compounds:
- Cholestane-3,7,12,24,25-pentol (MNXM1105771; chebi:172123), C27H48O5, charge 0, SMILES C[C@H](CC[C@H](O)C(C)(C)O)[C@H]1CC[C@H]2[C@@H]3[C@H](O)C[C@@H]4C[C@H](O)CC[C@]4(C)[C@H]3C[C@H](O)[C@]12C

The same reaction in each source database:
- BiGG EX_CE1273_e (Transport of 5Beta-Cholestane-3Alpha, 7Alpha, 12Alpha, 24S, 25-Pentol, ABC Transport): 5beta-cholestane-3alpha,7alpha,12alpha,24S,25-pentol [model boundary] = 5beta-cholestane-3alpha,7alpha,12alpha,24S,25-pentol [extracellular]
- BiGG SK_CE1273_c (Sink for Cholestane-3, 7, 12, 24, 25-Pentol): 5beta-cholestane-3alpha,7alpha,12alpha,24S,25-pentol [model boundary] = 5beta-cholestane-3alpha,7alpha,12alpha,24S,25-pentol [cytosol]
